L-proline biosynthesis in Ruminiclostridium cellulolyticum (strain ATCC 35319 / DSM 5812 / JCM 6584 / H10) (Clostridium cellulolyticum)

Class: Amino-acid biosynthesis

Sub-pathway: L-glutamate 5-semialdehyde from L-glutamate
Step 2 of 2: Gamma-glutamyl phosphate reductase, gene proA (Ccel_2594), UniProt B8I6T0, EC 1.2.1.41
  L-glutamate 5-semialdehyde + phosphate + NADP(+) = L-glutamyl 5-phosphate + NADPH + H(+) [RHEA:19541]
  Location: Cytoplasm
  Function: Catalyzes the NADPH-dependent reduction of L-glutamate 5-phosphate into L-glutamate 5-semialdehyde and phosphate. The product spontaneously undergoes cyclization to form 1-pyrroline-5-carboxylate.
  Evidence for the pathway: by sequence model
